Aacs: innate immunity interactions
Curated in InnateDB. Organism: Mus musculus.

- Complex of 3 interactors (physical association; Aacs dna). chromatin immunoprecipitation assay, hepatoma cell line, PMID 14521963
- TRAF4 physically interacts with Aacs (physical interaction). two hybrid, PMID 16969126